Pathway: biotin biosynthesis
Organism: Methanocaldococcus jannaschii (strain ATCC 43067 / DSM 2661 / JAL-1 / JCM 10045 / NBRC 100440) (Methanococcus jannaschii)

Class: Cofactor biosynthesis

Member: Putative 8-amino-7-oxononanoate synthase, gene bioF (MJ1298), UniProt Q58694, EC 2.3.1.47
  6-carboxyhexanoyl-[ACP] + L-alanine + H(+) = (8S)-8-amino-7-oxononanoate + holo-[ACP] + CO2 [RHEA:42288]
  Cofactors: pyridoxal 5'-phosphate

Sub-pathway: 7,8-diaminononanoate from 8-amino-7-oxononanoate (SAM route)
Step 1 of 1: Adenosylmethionine-8-amino-7-oxononanoate aminotransferase, gene bioA (MJ1300), UniProt Q58696, EC 2.6.1.62
  (8S)-8-amino-7-oxononanoate + S-adenosyl-L-methionine = S-adenosyl-4-methylsulfanyl-2-oxobutanoate + (7R,8S)-7,8-diammoniononanoate [RHEA:16861]
  Cofactors: pyridoxal 5'-phosphate
  Location: Cytoplasm
  Evidence for the pathway: by sequence model

Sub-pathway: biotin from 7,8-diaminononanoate
Step 1 of 2: ATP-dependent dethiobiotin synthetase BioD, gene bioD (MJ1299), UniProt Q58695, EC 6.3.3.3
  (7R,8S)-7,8-diammoniononanoate + CO2 + ATP = (4R,5S)-dethiobiotin + ADP + phosphate + 3 H(+) [RHEA:15805]
  Cofactors: Mg(2+)
  Location: Cytoplasm
  Evidence for the pathway: by sequence model
Step 2 of 2: Biotin synthase, gene bioB (MJ1296), UniProt Q58692, EC 2.8.1.6
  (4R,5S)-dethiobiotin + (sulfur carrier)-SH + 2 reduced [2Fe-2S]-[ferredoxin] + 2 S-adenosyl-L-methionine = (sulfur carrier)-H + biotin + 2 5'-deoxyadenosine + 2 L-methionine + 2 oxidized [2Fe-2S]-[ferredoxin] [RHEA:22060]
  Cofactors: [4Fe-4S] cluster, [2Fe-2S] cluster
  Evidence for the pathway: by sequence model
